# References for The Silicon Nanopore (SNP) Family (TC 1.D.85)

Khan, M.S. and J.D. Williams. (2015). Fabrication of Solid State Nanopore in Thin Silicon Membrane Using Low Cost Multistep Chemical Etching. Materials (Basel) 8: 7389-7400.